Pyridoxal 5'-phosphate salvage in Xanthobacter versatilis

Class: Cofactor metabolism

Sub-pathway: pyridoxal 5'-phosphate from pyridoxamine 5'-phosphate
Step 1 of 1: Pyridoxine/pyridoxamine 5'-phosphate oxidase, gene pdxH (Xaut_2478), UniProt A7II77, EC 1.4.3.5
  pyridoxamine 5'-phosphate + O2 + H2O = pyridoxal 5'-phosphate + H2O2 + NH4(+) [RHEA:15817]
  pyridoxine 5'-phosphate + O2 = pyridoxal 5'-phosphate + H2O2 [RHEA:15149]
  Cofactors: FMN
  Evidence for the pathway: by sequence model

Sub-pathway: pyridoxal 5'-phosphate from pyridoxine 5'-phosphate
Step 1 of 1: Pyridoxine/pyridoxamine 5'-phosphate oxidase, gene pdxH (Xaut_2478), UniProt A7II77, EC 1.4.3.5
  pyridoxamine 5'-phosphate + O2 + H2O = pyridoxal 5'-phosphate + H2O2 + NH4(+) [RHEA:15817]
  pyridoxine 5'-phosphate + O2 = pyridoxal 5'-phosphate + H2O2 [RHEA:15149]
  Cofactors: FMN
  Evidence for the pathway: by sequence model
